Automatic matches of the figure's words to Mus musculus gene names (unchecked): Ng, 106821731, Mal

Caption: Nrf2 pathway under homeostasis and stress conditions. Under unstressed situations, most of Nrf2 protein is ubiquitinated by Keap1-Cullin3 E3 ubiquitin ligase enzymes and subsequently degraded by the proteasomal machinery. Upon exposure to oxidative stresses, the interaction between Nrf2 and that complex is interrupted, which resulted in decreased Nrf2 degradation and increased its translocation into the nucleus where heterodimerized with the small MAF proteins
Paper: An update of Nrf2 activators and inhibitors in cancer prevention/promotion. Farhad Pouremamali, et al. Cell Commun Signal. 2022;20:100. PMC9245222, F1
Pathway figure: An update of Nrf2 activators and inhibitors in cancer prevention/promotion
